MNXR120527: 3-hydroxybenzoate 6-monooxygenase

Reaction: NADH (MNXM10) + 3-hydroxy-4-methyl-benzoate (MNXM163182) + H(+) (MNXM1) + O2 (MNXM735438) = 4-methylgentisate (MNXM164086) + NAD(+) (MNXM8) + H2O (WATER)
Mass and charge balanced.
Compounds:
- NADH (MNXM10; chebi:57945), C21H27N7O14P2, charge -2, SMILES NC(=O)C1=CN([C@@H]2O[C@H](COP(=O)([O-])OP(=O)([O-])OC[C@H]3O[C@@H](N4C=NC5=C4N=CN=C5N)[C@H](O)[C@@H]3O)[C@@H](O)[C@H]2O)C=CC1
- 3-hydroxy-4-methyl-benzoate (MNXM163182; metacycM:CPD-18274), C8H7O3, charge -1, SMILES CC1=C(O)C=C(C(=O)[O-])C=C1
- H(+) (MNXM1; mnx:PROTON), H, charge 1, SMILES [H+]
- O2 (MNXM735438; chebi:15379), O2, charge 0, SMILES O=O
- 4-methylgentisate (MNXM164086; metacycM:CPD-18272), C8H7O4, charge -1, SMILES CC1=C(O)C=C(C(=O)[O-])C(O)=C1
- NAD(+) (MNXM8; chebi:57540), C21H26N7O14P2, charge -1, SMILES NC(=O)C1=CC=C[N+]([C@@H]2O[C@H](COP(=O)([O-])OP(=O)([O-])OC[C@H]3O[C@@H](N4C=NC5=C4N=CN=C5N)[C@H](O)[C@@H]3O)[C@@H](O)[C@H]2O)=C1
- H2O (WATER; mnx:WATER), H2O, charge 0, SMILES [H]O[H]
EC numbers: 1.14.13.24 (3-hydroxybenzoate 6-monooxygenase)

The same reaction in each source database:
- MetaCyc RXN-16949: 3-hydroxy-4-methyl-benzoate + dioxygen + NADH + H+ => 4-methylgentisate + H2O + NAD+
- SABIO-RK 12823: NADH + H+ + O2 + 3-Hydroxy-4-methylbenzoate = NAD+ + H2O + 2,5-Dihydroxy-4-methylbenzoate
- ModelSEED rxn41252: NADH + O2 + H+ + 3-hydroxy-4-methyl-benzoate = H2O + NAD + 4-methylgentisate
